Formulation, Characterization, and In Vitro/In Vivo Efficacy Studies of a Novel Liposomal Drug Delivery System of Amphiphilic Jaspine B for Treatment of Synovial Sarcoma
Formulation, Characterization, and In Vitro/In Vivo Efficacy Studies of a Novel Liposomal Drug Delivery System of Amphiphilic Jaspine B for Treatment of Synovial Sarcoma. Sana Khajeh pour, et al. Mar Drugs. 2022 Aug;20(8):509. PMC9410108, F1

Schematic overview of the sphingomyelin pathway and jaspine B’s mechanism of action.
